MNXR169776: reaction in the MetaNetX namespace

Reaction: (5S,6S)-epoxy-(18S)-hydroxy-(7E,9E,11Z,14Z,16E)-eicosapentaenoate (MNXM163044) + H2O (WATER) = 18S-resolvin E1 (MNXM33785)
Mass and charge balanced.
Compounds:
- (5S,6S)-epoxy-(18S)-hydroxy-(7E,9E,11Z,14Z,16E)-eicosapentaenoate (MNXM163044; chebi:134661), C20H27O4, charge -1, SMILES CC[C@H](O)/C=C/C=C\C/C=C\C=C\C=C\[C@@H]1O[C@H]1CCCC(=O)[O-]
- H2O (WATER; mnx:WATER), H2O, charge 0, SMILES [H]O[H]
- 18S-resolvin E1 (MNXM33785; chebi:136057), C20H29O5, charge -1, SMILES CC[C@H](O)/C=C/C=C\C[C@@H](O)/C=C/C=C/C=C\[C@@H](O)CCCC(=O)[O-]

The same reaction in each source database:
- Rhea 51988: (5S,6S)-epoxy-(18S)-hydroxy-(7E,9E,11Z,14Z,16E)-eicosapentaenoate + H2O = 18S-resolvin E1
